Equation: an archaeal dolichyl N-acetyl-alpha-D-glucosaminyl phosphate + UDP-2,3-diacetamido-2,3-dideoxy-alpha-D-glucuronate = an archaeal dolichyl 3-O-(2,3-diacetamido-2,3-dideoxy- beta-D-glucuronosyl)-N-acetyl- alpha-D-glucosaminyl phosphate + UDP + H(+)
Left side:
- an archaeal dolichyl N-acetyl-alpha-D-glucosaminyl phosphate: POLYMER:11931; formula C28H51NO9P(C5H8)n, charge (-1)(0)n; polymer of CHEBI:88021
- UDP-2,3-diacetamido-2,3-dideoxy-alpha-D-glucuronate [UDP-2,3-diacetamido-2,3-dideoxy-α-D-glucuronate]: CHEBI:58745; formula C19H25N4O18P2, charge -3; SMILES CC(=O)N[C@H]1[C@@H](OP(=O)([O-])OP(=O)([O-])OC[C@H]2O[C@@H](n3ccc(=O)[nH]c3=O)[C@H](O)[C@@H]2O)O[C@H](C(=O)[O-])[C@@H](O)[C@@H]1NC(C)=O
Right side:
- an archaeal dolichyl 3-O-(2,3-diacetamido-2,3-dideoxy- beta-D-glucuronosyl)-N-acetyl- alpha-D-glucosaminyl phosphate: POLYMER:12047; formula C38H64N3O15P(C5H8)n, charge (-2)(0)n; polymer of CHEBI:88026
- UDP [UDP(3−)]: CHEBI:58223; formula C9H11N2O12P2, charge -3; SMILES O=c1ccn([C@@H]2O[C@H](COP(=O)([O-])OP(=O)([O-])[O-])[C@@H](O)[C@H]2O)c(=O)[nH]1
- H(+) [hydron]: CHEBI:15378; formula H, charge 1; SMILES [H+]
Status: approved, chemically balanced.

Enzymes curated in Swiss-Prot (1 proteins, 1 organisms):
- Methanococcus voltae: aglC (B3VA59; experimental; PMID:23624439)

Literature: PMID:23624439

Enzyme classification: EC 2.4.1.335, dolichyl N-acetyl-alpha-D-glucosaminyl phosphate 3-beta-D-2,3-diacetamido-2,3-dideoxy-beta-D-glucuronosyltransferase
Cross-references: KEGG R11224; MetaCyc RXN-16903
Comment: Dolichol used by archaea is different from that used by eukaryotes. It is much shorter (C55-C60), it is α,ω-saturated and it may have additional unsaturated positions in the chain.
Rhea entry RHEA:47596.
